Clonazepam
Rattus norvegicus, Comparative Toxicogenomics Database, MeSH D002998

Clonazepam results in increased expression of protein:
- Bax, Bcl2 (PMID 17456340)

Clonazepam results in increased activity of protein:
- Cyp2b1, Ephx1 (PMID 1372805)

Clonazepam results in decreased expression of protein:
- Dcx (PMID 19437554)

Effects on cell and tissue processes:
- Clonazepam results in increased cell death, in Hippocampus, Neurons (PMID 19437554)
- Clonazepam results in decreased cell population proliferation, in Hippocampus, Neurons (PMID 19437554)
- Clonazepam affects chemical synaptic transmission, in Dentate Gyrus (PMID 12694808)
